Secondary metabolite biosynthesis in Aspergillus homomorphus (strain CBS 101889)

Class: Secondary metabolite biosynthesis

Member: Malformin synthetase mlfA, gene BO97DRAFT_465346, UniProt A0A395I3F8, EC 6.3.2.-
  Function: Nonribosomal peptide synthetase; part of the gene cluster that mediates the biosynthesis of malformins, cyclic pentapeptides with a disulfide bond between 2 consecutive cysteins, that show potential anti-tumor as well as antimalarial and antitrypanosomal properties (PubMed:30560908). The nonribosomal peptide synthetase mlfA is responsible of the formation of the cyclic pentapeptide (Probable). The malformin biosynthesis clusters in malformin-producing fungi also contain enzymes involved in the formation of the disulfide bond between the two consecutive cysteins within malformins, in addition to additional tailoring enzymes such as methyltransferases or oxidoreductases. They are also composed of up to 4 major facilitator superfamily transporters, and transcription factors probably involved in the regulation of the expression of those clusters (Probable).
  Evidence for the pathway: curator inference (PMID:30560908)
